A drug

Properties:
Formula: C28H32F3N5O2. C4H6O6
Exact mass: 677.2672
Mol weight: 677.67

Efficacy:
Antineoplastic, Tyrosine kinase inhibitor

Targets:
PTK2 (FAK)

Pathways of the targets:
Chemokine signaling pathway (hsa04062)
Efferocytosis (hsa04148)
Focal adhesion (hsa04510)
Integrin signaling (hsa04518)
Cadherin signaling (hsa04519)

Class:
Antineoplastic
DG01918  Tyrosine kinase inhibitor

Name of this drug: Narmafotinib tartrate (USAN)
KEGG drug D13307

Classification:
Drug groups > Antineoplastic > DG01918  Tyrosine kinase inhibitor > DG03380  Narmafotinib
Target-based classification of drugs > Protein kinases > Non-receptor tyrosine kinases > FAK family > PTK2 (FAK)

Comment:
Treatment of cancer and fibrotic conditions
Chemical structure group: DG03380

Cross-references:
CAS: 2491708-73-5
PubChem: 528403380
